Carfilzomib (JAN/USAN/INN)
KEGG drug D08880
Also called: Kyprolis (TN)

[Properties]
  Formula: C40H57N5O7
  Exact mass: 719.4258
  Mol weight: 719.91

[Efficacy]
  Antineoplastic, Proteasome inhibitor

[Diseases]
  Multiple myeloma

[Targets]
  PSMB5

[Pathways of the targets]
  Proteasome (hsa03050)

[Class]
  Antineoplastic
  DG03134  Proteasome inhibitor

[Classification]
  Anatomical Therapeutic Chemical (ATC) classification > L ANTINEOPLASTIC AND IMMUNOMODULATING AGENTS > L01 ANTINEOPLASTIC AGENTS > L01X OTHER ANTINEOPLASTIC AGENTS > L01XG Proteasome inhibitors > L01XG02 Carfilzomib
  USP drug classification > Antineoplastics > Molecular Target Inhibitors > Topoisomerase Inhibitors > Carfilzomib
  Therapeutic category of drugs in Japan > 4  Agents affecting cellular function > 42  Antineoplastics > 429  Miscellaneous > 4291  Other Antitumors
  Drug groups > Antineoplastic > DG03134  Proteasome inhibitor
  Target-based classification of drugs > Peptidases and inhibitors > Threonine peptidases > Proteasome family > PSMB5
  New drug approvals in the USA [br08319.html] > New molecular entities and new therapeutic biological products
  New drug approvals in Europe [br08329.html] > European public assessment reports (EPAR) authorised medicine
  New drug approvals in Japan [br08318.html] > Drugs with new active ingredients
  New drug approvals in the USA, Europe and Japan [br08328.html] > Approval dates by FDA, EMA and PMDA

[Comment]
  Therapeutic category: 4291
  ATC code: L01XG02
  Product: D08880<JP/US>

[Cross-references]
  CAS: 868540-17-4
  PubChem: 96025563
  LigandBox: D08880
  NIKKAJI: J2.711.864J
